Candidate Homo sapiens genes, from OCR of the figure and alias matching: BMP4, FGF4, LIF, GRB2, STAT3, MTOR, DUSP9, PDK1, ID1

Caption: Cell signalling events that mediate the switch between self-renewal and differentiation in mouse embryonic stem cells. (A) LIF binds to the LIF receptor (LIFR) resulting in heterodimerisation with glycoprotein-130 (gp130). Downstream JAK proteins become phosphorylated, and in this active state phosphorylate tyrosine residues on the receptor complex. STAT3 can then dock to the receptor, is then phosphorylated at Y705, and homodimerises before translocating to the nucleus where it induces the transcription of self-renewal genes. LIF also activates the PI3K pathway, in which PIP2 is converted to PIP3 resulting in the downstream phosphorylation of AKT at S473 and T308. This enhances self-renewal by upregulating the expression of Nanog, and by promoting cell cycle progression. (B) BMP4 binds to its cognate BMP receptor (BMPR) resulting in the phosphorylation of SMAD1/5/8. Once phosphorylated, SMAD1/5/8 forms heterodimers with SMAD4, which translocate to the nucleus resulting in transcription of inhibitor-of-differentiation (Id) genes. SMAD signaling also results in the upregulation of the phosphatase DUSP9 which acts as a negative regulator of ERK, thereby inhibiting differentiation. (C) LIF also activates the MAPK/ERK pathway to promote differentiation in the face of maintaining self-renewal. The balance can be tipped toward differentiation by the presence of Fibroblast Growth Factor (FGF4), which upregulates the activity of the MAPK/ERK pathways, as does (D) L-proline. L-proline enters the cell via the Sodium-coupled Neutral Amino Acid Transporter (SNAT)-2 where it activates mTOR to induce the differentiation of mESCs to early primitive ectoderm-like (EPL) cells. Figure adapted from data published in: (; ; ; ; ; ; ).
Paper: Modeling Mammalian Commitment to the Neural Lineage Using Embryos and Embryonic Stem Cells. Rachel A. Shparberg, et al. Front Physiol. 2019;10:705. PMC6637848, F7
Pathway figure: Cell signalling events that mediate the switch between self-renewal and differentiation in mouse embryonic stem cells
